Category: Mast cells
Organism: Homo sapiens
Source: Vesiclepedia, tissue

Members (7):
- CD63, CD81, CD9, H2AC7, HLA-E, LAMP2, TFRC